EC 2.3.1.92: sinapoylglucose-malate O-sinapoyltransferase (BRENDA)
Synonyms: 1-O-sinapoyl-beta-glucose:L-malate sinapoyltransferase, 1-sinapoylglucose-L-malate sinapoyltransferase, AtSMT, SCPL 1-O-sinapoyl-beta-glucose:L-malate sinapoyltransferase, SCPL SMT, serine carboxypeptidase-like 1-O-sinapoyl-beta-glucose:L-malate sinapoyltransferase, sinapoylglucose:malate sinapoyltransferase, SMT
MetaCyc pathways: sinapate ester biosynthesis
KEGG pathways: Biosynthesis of secondary metabolites; Phenylpropanoid biosynthesis

Protein in Arabidopsis thaliana: Heyn. ecotype Columbia [Hause 2002]; SCPL8 (Q8RUW5) (SCPL8 (Q8RUW5): Heyn. ecotype Landsberg erecta; SCPL8 (Q8RUW5): Heyn. ecotype Columbia) [Lehfeldt 2000]; studied in [Mock 1992, Stehle 2008]; SCPL8 (Q8RUW5) [Stehle 2006, Fraser 2005, Stehle 2009]
Natural substrates and products in Arabidopsis thaliana: 1-O-sinapoyl-beta-D-glucose + L-malate -> sinapoyl-L-malate + D-glucose (standard conditions, pH 6.0) [Stehle 2008]; 1-O-sinapoyl-beta-D-glucose + L-malate -> sinapoyl-L-malate + D-glucose [Stehle 2009]
Substrates and products in Arabidopsis thaliana: 1-O-sinapoyl-beta-D-glucose + L-malate -> D-glucose + sinapoyl-L-malate [Hause 2002, Lehfeldt 2000, Mock 1992]; 1-O-sinapoyl-beta-D-glucose -> 1,2-di-O-sinapoyl-beta-D-glucose + D-glucose (in the absence or weak binding of L-malate at pH 8.0) [Stehle 2008]; 1-O-sinapoyl-beta-D-glucose + H2O -> sinapic acid + D-glucose (minor hydrolytic activity under standard conditions, strongly increasing in the absence of L-malate and at pH 8.0) [Stehle 2008]
Inhibitors (-) in Arabidopsis thaliana: (R)-3-hydroxybutyrate (competitive inhibition of 13%) [Stehle 2009]; (S)-2-hydroxybutyrate (competitive inhibition of 12%) [Stehle 2009]; D-malate (competitive inhibition of 7%) [Stehle 2009]; Glutarate (competitive inhibition of 15%) [Stehle 2009]; succinate (competitive inhibition of 21%) [Stehle 2009]
KM in Arabidopsis thaliana: 0.115 mM for 1-O-sinapoyl-beta-D-glucose [Stehle 2009]; 0.89 mM for L-malate [Stehle 2009]
Specific activity in Arabidopsis thaliana: 0.0000084 µmol/min/mg (mutant R322E) [Stehle 2009]; 0.0001092 µmol/min/mg (mutant N73A) [Stehle 2009]; 0.000126 µmol/min/mg (mutant D172E/S175A) [Stehle 2009]; 0.000168 µmol/min/mg (mutant D358A) [Stehle 2009]
Localisation in Arabidopsis thaliana: vacuole (of mesophyll and epidermal cells) [Hause 2002]
Source tissue in Arabidopsis thaliana: flower (traces) [Hause 2002]; leaf (rosette leaf more abundant than in cauline leaf) [Hause 2002]; mesophyll [Hause 2002]; plant epidermis [Hause 2002]; root (traces) [Hause 2002]; seedling (only in older seedlings) [Hause 2002]; stem (flowering stem) [Hause 2002]; leaf [Lehfeldt 2000]; seed [Lehfeldt 2000, Mock 1992]; seedling [Lehfeldt 2000, Mock 1992]
Post-translational modification in Arabidopsis thaliana: glycoprotein (protein expressed in Escherichia coli has an 8 kDa lower molecular weight than wild-type) [Hause 2002]
Variants in Arabidopsis thaliana: D172E/S175A (mutant, relative activity 15%) [Stehle 2009]; D358A (mutant, relative activity 20%) [Stehle 2009]; H411A (mutant, no activity) [Stehle 2009]; N73A (mutant, relative activity 13%) [Stehle 2009]; R322E (mutant, relative activity 1%) [Stehle 2009]; S173A (mutant, no activity) [Stehle 2009]
Molecular weight in Arabidopsis thaliana: 47190 Da (expressed in Escherichia coli, MALDI-TOF) [Hause 2002]; 52000-55000 Da (expressed in wild-type and in Nicotiana tabacum, SDS-PAGE) [Hause 2002]
pH optimum in Arabidopsis thaliana: 6 (activity assay) [Stehle 2008]
Temperature optimum in Arabidopsis thaliana: 30 °C (activity assay) [Stehle 2008]
Cloning in Arabidopsis thaliana: expressed in Escherichia coli BL21DE3 [Hause 2002, Lehfeldt 2000]; expressed in Nicotiana tabacum cv. Xanthi [Hause 2002]
Names used in Arabidopsis thaliana: SMT [Hause 2002, Lehfeldt 2000, Mock 1992, Stehle 2008, Stehle 2009]; 1-O-sinapoyl-beta-glucose:L-malate sinapoyltransferase [Stehle 2006, Stehle 2008, Stehle 2009]; AtSMT [Stehle 2006, Stehle 2009]; sinapoylglucose:malate sinapoyltransferase [Fraser 2005, Stehle 2008]; SCPL 1-O-sinapoyl-beta-glucose:L-malate sinapoyltransferase [Stehle 2008]; SCPL SMT [Stehle 2008]; serine carboxypeptidase-like 1-O-sinapoyl-beta-glucose:L-malate sinapoyltransferase [Stehle 2008]

Protein in Raphanus sativus: cv. Saxa Nova; two isoforms; red radish, var. sativus [Gräwe 1992]; studied in [Sharma 1985, Tkotz 1980]; red radish, var. sativus [Strack 1982]
Reaction and mechanism in Raphanus sativus: 1-O-sinapoyl-beta-D-glucose + (S)-malate = D-glucose + sinapoyl-(S)-malate (mechanism) [Gräwe 1992]
Natural substrates and products in Raphanus sativus: 1-O-sinapoyl-beta-D-glucose + L-malate -> D-glucose + sinapoyl-L-malate (is involved in phenylpropanoid depside formation) [Tkotz 1980]
Substrates and products in Raphanus sativus: 1,2-di-O-sinapoyl-beta-D-glucose + L-malate -> ? (at 26% the rate of the reaction with 1-O-sinapoylglucose) [Gräwe 1992]; 1-O-(4-coumaroyl)-beta-D-glucose + L-malate -> D-glucose + 4-coumaroyl-L-malate (poor substrate) [Gräwe 1992]; 1-O-caffeoyl-beta-D-glucose + L-malate -> D-glucose + caffeoyl-L-malate (at 45% the rate of the reaction with 1-O-sinapoylglucose) [Gräwe 1992]; 1-O-feruloyl-beta-D-glucose + L-malate -> D-glucose + feruloyl-L-malate (at 85% the rate of the reaction with 1-O-sinapoylglucose) [Gräwe 1992]; 1-O-sinapoyl-beta-D-glucose + L-malate => D-glucose + sinapoyl-L-malate [Gräwe 1992]; 1-O-sinapoyl-beta-D-glucose + L-malate -> D-glucose + sinapoyl-L-malate [Strack 1982]; 1-O-sinapoyl-beta-D-glucose + L-malate -> D-glucose + sinapoyl-L-malate (no donor is sinapic acid) [Tkotz 1980]
Metals and ions in Raphanus sativus: no requirement for divalent cations [Gräwe 1992, Strack 1982]
Activators (+) in Raphanus sativus: no activation by dithioerythritol and 2-mercaptoethanol [Gräwe 1992, Strack 1982]
Inhibitors (-) in Raphanus sativus: D-malate (non-competitive) [Gräwe 1992]; L-malate (above 0.05 M) [Gräwe 1992]; L-malate (above 0.14 M) [Strack 1982]
Ki in Raphanus sativus: 215 mM for D-malate [Gräwe 1992]
KM in Raphanus sativus: kinetic data [Gräwe 1992]; 0.46 mM for 1-O-sinapoyl-beta-D-glucose [Strack 1982]; 54 mM for L-malate [Strack 1982]
Specific activity in Raphanus sativus: 0.528 µmol/min/mg [Gräwe 1992]
Localisation in Raphanus sativus: vacuole [Sharma 1985]
Source tissue in Raphanus sativus: cotyledon [Gräwe 1992, Tkotz 1980]; cotyledon (maximal activity in 10-14 days old cotyledons) [Strack 1982]
Subunits in Raphanus sativus: monomer (1 * 51000, SDS-PAGE) [Gräwe 1992]
Molecular weight in Raphanus sativus: 51000 Da (1 * 51000, SDS-PAGE) [Gräwe 1992]; 52000 Da (gel filtration) [Gräwe 1992]
pH optimum in Raphanus sativus: 6 [Gräwe 1992]; 6.3 (various buffer systems) [Strack 1982]
pH range in Raphanus sativus: 5.5-6.5 (about half-maximal activity at pH 5.5 and 6.5) [Gräwe 1992]; 5.7-6.8 (about half-maximal activity at pH 5.7 and 6.8, various buffer systems) [Strack 1982]
Thermal stability in Raphanus sativus: 30 °C (14 h stable) [Strack 1982]
Stability in Raphanus sativus: 1 mg/ml bovine serum albumin stabilizes [Gräwe 1992]; L-malate stabilizes during purification [Gräwe 1992]; thawing after freezing at -20°C leads to 50% loss of activity, bovine serum albumin stabilizes [Gräwe 1992]; Unstable to dilution [Gräwe 1992]; Stable to repeated freeze-thawing [Strack 1982]
Storage in Raphanus sativus: -20°C, 3 weeks [Strack 1982]; 0°C, 3 weeks [Strack 1982]
Purification in Raphanus sativus: 2 isozymes on isoelectric focusing of purified enzyme, 4 isoforms on isoelectric focusing of crude extract, in varying proportions depending on light conditions during growth [Gräwe 1992]; partial [Strack 1982]
Organism in Raphanus sativus: cv. Saxa [Sharma 1985]; red radish, var. sativus [Sharma 1985]

Protein in Brassica napus: rapeseed, ssp. napus [Strack 1990]; L. cv. Express [Milkowski 2004]
Natural substrates and products in Brassica napus: 1-O-sinapoyl-beta-D-glucose + L-malate -> D-glucose + sinapoyl-L-malate (key step in overall conversion of seed constituent sinapine to sinapoylmalate) [Strack 1990]
Substrates and products in Brassica napus: 1-O-sinapoyl-beta-D-glucose + L-malate -> D-glucose + sinapoyl-L-malate [Strack 1990]
Source tissue in Brassica napus: cotyledon [Strack 1990]; seed [Strack 1990]; seedling [Strack 1990]
Temperature optimum in Brassica napus: 30 °C (assay at) [Strack 1990]
Cloning in Brassica napus: expression in Escherichia coli, the protein is exclusively present in inclusion bodies [Milkowski 2004]
Names used in Brassica napus: SMT [Strack 1990, Milkowski 2004]; sinapoylglucose:malate sinapoyltransferase [Milkowski 2004]

Protein in Brassica rapa: rape, ssp. oleifera [Mock 1992]
Substrates and products in Brassica rapa: 1-O-sinapoyl-beta-D-glucose + L-malate -> D-glucose + sinapoyl-L-malate [Mock 1992]
Source tissue in Brassica rapa: cotyledon [Mock 1992]; seed [Mock 1992]; seedling [Mock 1992]
Names used in Brassica rapa: SMT [Mock 1992]

References:
[Hause 2002] Hause, B.; Meyer, K.; Viitanen, P.V.; Chapple, C.; Strack, D. Immunolocalization of 1-O-sinapoylglucose:malate sinapoyltransferase in Arabidopsis thaliana (2002), Planta, 215, 26-32.
[Lehfeldt 2000] Lehfeldt, C.; Shirley, A.M.; Meyer, K.; Ruegger, M.O.; Cusumano, J.C.; Viitanen, P.V.; Strack, D.; Chapple, C. Cloning of the SNG1 gene of Arabidopsis reveals a role for a serine carboxypeptidase-like protein as an acyltransferase in secondary metabolism (2000), Plant Cell, 12, 1295-1306.
[Gräwe 1992] Gräwe, W.; Bachhuber, P.; Mock, H.P.; Strack, D. Purification and characterization of sinapoylglucose:malate sinapoyltransferase from Raphanus sativus L. (1992), Planta, 187, 236-241.
[Mock 1992] Mock, H.P.; Vogt, T.; Strack, D. Sinapoylglucose: malate sinapoyltransferase activity in Arabidopsis thaliana and Brassica rapa (1992), Z. Naturforsch. C, 47c, 680-682.
[Strack 1990] Strack, D.; Ellis, B.E.; Gräwe, W.; Heilemann, J. Sinapoylglucose: malate sinapoyltransferase activity in seeds and seedlings of rape (1990), Planta, 180, 217-219.
[Sharma 1985] Sharma, V.; Strack, D. Vacuolar localization of 1-sinapoylglucose:L-malate sinapoyltransferase in protoplasts from cotyledons of Raphanus sativus (1985), Planta, 163, 563-568.
[Strack 1982] Strack, D. Development of 1-O-sinapoyl-beta-D-glucose:L-malate sinapoyltransferase activity in cotyledons of red radish (Raphanus sativus L. var. sativus) (1982), Planta, 155, 31-36.
[Tkotz 1980] Tkotz, N.; Strack, D. Enzymatic synthesis of sinapoyl-L-malate from 1-sinapoylglucose and L-malate by a protein preparation from Raphanus sativus cotyledons (1980), Z. Naturforsch. C, 35c, 835-837.
[Milkowski 2004] Milkowski, C.; Baumert, A.; Schmidt, D.; Nehlin, L.; Strack, D. Molecular regulation of sinapate ester metabolism in Brassica napus: expression of genes, properties of the encoded proteins and correlation of enzyme activities with metabolite accumulation (2004), Plant J., 38, 80-92.
[Stehle 2006] Stehle, F.; Brandt, W.; Milkowski, C.; Strack, D. Structure determinants and substrate recognition of serine carboxypeptidase-like acyltransferases from plant secondary metabolism (2006), FEBS Lett., 580, 6366-6374.
[Fraser 2005] Fraser, C.M.; Rider, L.W.; Chapple, C. An expression and bioinformatics analysis of the Arabidopsis serine carboxypeptidase-like gene family (2005), Plant Physiol., 138, 1136-1148.
[Stehle 2008] Stehle, F.; Brandt, W.; Schmidt, J.; Milkowski, C.; Strack, D. Activities of Arabidopsis sinapoylglucose:malate sinapoyltransferase shed light on functional diversification of serine carboxypeptidase-like acyltransferases (2008), Phytochemistry, 69, 1826-1831.
[Stehle 2009] Stehle, F.; Brandt, W.; Stubbs, M.T.; Milkowski, C.; Strack, D. Sinapoyltransferases in the light of molecular evolution (2009), Phytochemistry, 70, 1652-1662.